Organism: Homo sapiens

Regulation collected from pathway and interaction resources:
1. CASK (Peripheral plasma membrane protein CASK) acts on [this gene product] [HPRD, PhosphoPoint; PMID 14627983]
2. CREB1 (Cyclic AMP-responsive element-binding protein 1) activates [this gene product] [SPIKE; PMID 20864035]
3. AR (Androgen receptor) regulates transcription of [this gene product] [HTRIdb; PMID 20610535]
4. FOXP3 (Forkhead box protein P3) regulates transcription of [this gene product] [HTRIdb; PMID 20554955]
5. STAT6 (Signal transducer and activator of transcription 6) regulates transcription of [this gene product] [PAZAR; PMID 21828071]
6. Binding partners, no direction known: BORCS6 [HuRI, IntAct; PMID 32296183]; CCDC85B [HPRD, SPIKE; PMID 16189514]; MAGI1 [IntAct, LMPID, Lit-BM-17, SPIKE; PMID 14627983]

Intercellular roles and location: intracellular, intracellular intercellular related, plasma membrane

Target: FCHSD2
Identifier: O94868
Protein name: F-BAR and double SH3 domains protein 2